nr4a3 (ZFIN:ZDB-GENE-070824-4)
Organism: Danio rerio
Type: Gene Ontology causal activity model

Annotated activities:
- nr4a3 acts causally upstream of or within neutrophil homeostasis [mutant phenotype: PMID 28637666]